Pathway: nitrate reduction (assimilation)
Organism: Escherichia coli O127:H6 (strain E2348/69 / EPEC)

Class: Nitrogen metabolism

Member: Cytochrome c-552, gene nrfA (E2348C_4393), UniProt B7UPN8, EC 1.7.2.2
  6 Fe(III)-[cytochrome c] + NH4(+) + 2 H2O = 6 Fe(II)-[cytochrome c] + nitrite + 8 H(+) [RHEA:13089]
  Cofactors: Ca(2+), heme c
  Location: Periplasm
  Function: Catalyzes the reduction of nitrite to ammonia, consuming six electrons in the process.
  Evidence for the pathway: by sequence model
